Iigp1c (MGI:MGI:3644953)
GO-CAM causal activity model. Organism: Mus musculus.

Annotated activities:
- Iigp1c acts causally upstream of or within cellular response to interferon-beta [direct assay: PMID 19158679]